Organism: Homo sapiens
Source: CORUM
Cell line: HEK293 cells, RANKL-induced
Purification: anti tag coimmunoprecipitation
Reference: PMID 11809792

Subunits (5):
- MAP3K7 (mitogen-activated protein kinase kinase kinase 7): Mitogen-activated protein kinase kinase kinase 7
- TAB1 (TGF-beta activated kinase 1 (MAP3K7) binding protein 1): TGF-beta-activated kinase 1 and MAP3K7-binding protein 1
- TAB2 (TGF-beta activated kinase 1 (MAP3K7) binding protein 2): TGF-beta-activated kinase 1 and MAP3K7-binding protein 2
- TNFRSF11A (TNF receptor superfamily member 11a): Tumor necrosis factor receptor superfamily member 11A
- TRAF6 (TNF receptor associated factor 6): TNF receptor-associated factor 6

Complex: MAP3K7-TAB1-TAB2-TNFRSF11A-TRAF6 complex
RANKL (TNFSF11) transiently induces the formation of a complex containing RANK (TNFRSF11A), TRAF6, TAB2, and TAK1 (MAP3K7). This demonstrates that as with the IL-1 signaling pathway, formation of the TRAF6-TAB2-TAK1 complex is essential for NF-kappaB activation via RANKL signaling. Since it is known from the literature that TAB1 is constitutively associated with TAK1, the authors assume that TAB1 is also a component of the complex. However, its presence in the complex has not been proven experimentally.
Synonyms: TRAF6-TAB1/2-TAK1-RANK complex
Functions: positive regulation of leukocyte activation; tumor necrosis factor receptor superfamily complex; activation of NF-kappaB-inducing kinase activity; tumor necrosis factor-mediated signaling pathway; TNFSF11 binding; positive regulation of osteoclast differentiation; regulation of bone remodeling; positive regulation of NF-kappaB transcription factor activity
